Pathway figure: Schematic representations of the activated RAS-MAPK, RASSF1A/NORE1A, and Dab2IP/ASK1 pathways, iNOS signalling, and FOXM1-related pathways involved in the dysregulation of cell growth and apoptosis in HCC
Paper: Interaction of major genes predisposing to hepatocellular carcinoma with genes encoding signal transduction pathways influences tumor phenotype and prognosis. Francesco Feo, et al. World J Gastroenterol. 2008 Nov 21;14(43):6601-6615. PMC2773299, F2
Text mining of the figure suggests these Homo sapiens genes: DAB2IP, CDC37, DAB2, RAF1, MST1, GLI1, XIAP, FOXM1, DUSP1, AURKA, VEGFA, SKP2, CDC25B, NEK2, EPO
Text mining of the figure suggests these Mus musculus genes: Dab2ip, ras, Cdc37, Dab2, Raf1, Mst1, Gli1, Xiap, Foxm1, Dusp1, Hif1a, Aurka, Vegfa, Skp2, Cycl, Cdc25b, Nek2, Epo

Caption: Schematic representations of the activated RAS-MAPK, RASSF1A/NORE1A, and Dab2IP/ASK1 pathways, iNOS signalling, and FOXM1-related pathways involved in the dysregulation of cell growth and apoptosis in HCC. Active Ha-RAS (GTP-RAS) triggers the MAPK pathway leading to activation of ERK1/2. Active ERK can down-regulate DUSP1 by phosphorylation at ser296 allowing the formation of the SKP2/CSK1/DUSP1 complex, which facilitates DUSP1 ubiquitination and proteasomal degradation. In addition, ERK may further contribute to DUSP1 proteolysis via induction of its target FOXM1, leading to transcriptional activation of SKP2 and CKS1. These mechanisms result in decreased inhibition of ERK by DUSP1 (blunt arrow). Moreover, FOXM1 favors the growth of neoplastic cells by targeting genes involved in G2 ← M transition, genomic instability, angiogenesis, NF-κB activation, and anti-apoptosis. iNOS activates IKK that allows proteasomal degradation of the NF-κB inhibitor, IkB-α. This results in NF-κB activation. iNOS also activates Ha-RAS, thus triggering the MAPK pathway leading to activation of ERK1/2. NF-κB activation by ERK may occur through AURORA-A (AURKA) which inhibits IkB-α. NF-κB activates various antiapoptotic genes (XIAP, cIAP1, BCL-xL) and inhibits the proapoptotic gene JNK. The inhibition of RAS activation by DAB2IP leads to the activation of ASK1, whereas active RAS favors the formation of the RASSF1-NORE1A complex. Both the ASK1 and RASSF1-NORE1A complexes trigger pro-apoptotic pathways. ASK1: Apoptosis signal-regulating kinase 1; BCL-Xl: BCL2-related protein, long isoform; CDC37: Cell division cycle 37; CKS1: CDC28 protein kinase 1b; cIAP: Iinhibitor-of-apoptosis protein 1; DAB2: Disabled homolog 2; DAB2IP: DAB2-interacting protein; DUSP1: Dual-specificity phosphatase 1; EPO: Erythropoietin; ERK: Extracellular signal-regulated kinase; GLI1: Glioblastoma associated oncogene 1; HIF-1α: Hypoxia-inducible factor 1 α; HSP90: Heat shock protein 90; HXK II: Hexokinase II; IKK: Inhibitor of kB kinase; iNOS: Inducible nitric oxide synthase; MST1: Mammalian sterile twenty kinase 1; NEK2: NIMA-related kinase 2; NF-κB: Nuclear factor-κB; NORE1A: Novel RAS effector 1A; RASSF1A: RAS association domain family 1A; RKIP: RAF kinase inhibitory protein; SKP2: S-phase kinase-associated protein 2; VEGF-α: Vascular endothelial growth factor α; XIAP: Inhibitor of apoptosis, X-linked. Pointed and blunt arrows indicate activation and inhibition, respectively.
